Caption: The complete biosynthetic pathway of taxol. The red font indicated the taxane precursors whose structure has been determined in the present study
Paper: Comparative metabolomic analysis reveals the variations in taxoids and flavonoids among three Taxus species. Ting Zhou, et al. BMC Plant Biol. 2019;19:529. PMC6884900, F4
Pathway figure: The complete biosynthetic pathway of taxol
